Pathway figure: Angiogenesis pathway of FAK, EZH2 and Dll4/Notch in cancer-associated endothelial cells
Paper: Moving beyond VEGF for anti-angiogenesis strategiesin Gynecologic cancer. Duangmani Thanapprapasr, et al. Curr Pharm Des. ;18(19):2713-2719. PMC3740204, F2
Possible Homo sapiens genes, matched automatically to the figure's text: VEGFA, E2F1, SRC, E2F3, NOTCH1, VASH1, EZH2, NOTCH4

Caption: Angiogenesis pathway of FAK, EZH2 and Dll4/Notch in cancer-associated endothelial cells. FAK is stimulated by integrin and Src associated VEGF1 receptor. FAK regulates VEGF transcription, angiogenic cytokines and pericyte migration. VEGF-A promotes EZH2 and Dll4/Notch through VEGF2 receptor. Endothelial cell migration and tube formation are regulated by EZH2. Both EZH2 and Dll4/Notch inhibit vessel maturation.
